Neural crest differentiation
Organism: Mus musculus. WikiPathways WP2074.
This pathway was inferred from Homo sapiens pathway WP2064(r45837)] with a 96% conversion rate.
Classified as: migratory cranial neural crest cell; regulatory pathway; neural crest derived neuron

Gene regulatory network model of cranial neural crest cell (CNCC) development, adaped from PMID: 19575671. Most interactions in the model are proposed to regulate transcription of core factors involved involved in neural crest and downstream progenitor specification. Transcriptional regulation arrows are proposed to promote transcription, unless a graphical T-bar is present at the end of the arrow (commented to be inhibitors of transcriptional regulation). Additional gene information was obtained from http://www.ncbi.nlm.nih.gov/books/NBK53143

When citing thies pathway, please reference the source publication (PMID: 19575671).

Steps of the pathway (the order is not curated; it follows the arrows of the diagram):
1. (Wnt1, Wnt3a, Wnt8a) binds Fzd3
2. Fzd3 stimulates (Dvl3, Dvl2, Dvl1)
3. (Dvl3, Dvl2, Dvl1) inhibits (Axin2, Axin1)
4. (Axin2, Axin1) stimulates Gsk3b
5. Gsk3b inhibits Ctnnb1
6. Ctnnb1 binds (Tcf7l1, Tcf4)
7. (Tcf7l1, Tcf4) -> Gbx2 (transcription/translation)
8. (Tcf7l1, Tcf4) -> Zic1 (transcription/translation)
9. (Tcf7l1, Tcf4) -> (Pax3, Pax7) (transcription/translation)
10. (Tcf7l1, Tcf4) -> Msx3 (transcription/translation)
11. (Tcf7l1, Tcf4) -> Foxd3 (transcription/translation)
12. (Tcf7l1, Tcf4) -> Snail/Slug (Snai1, Snai2) (transcription/translation)
13. (Tcf7l1, Tcf4) -> Id1 (transcription/translation)
14. (Tcf7l1, Tcf4) -> Sox10 (transcription/translation)
15. (Tcf7l1, Tcf4) -> Sox9 (transcription/translation)
16. Gbx2 -> (Pax3, Pax7) (transcription/translation)
17. Gbx2 -> Msx3 (transcription/translation)
18. (Pax3, Pax7) -> Foxd3 (transcription/translation)
19. (Pax3, Pax7) -> Snail/Slug (Snai1, Snai2) (transcription/translation)
20. Foxd3 -> Twist1 (transcription/translation)
21. Foxd3 -> Cdh2 (transcription/translation) (inhitory transcriptional regulation)
22. Foxd3 -> Itgb1 (transcription/translation)
23. Foxd3 -> Cdh7 (transcription/translation)
24. Snail/Slug (Snai1, Snai2) -> Foxd3 (transcription/translation)
25. Snail/Slug (Snai1, Snai2) -> Twist1 (transcription/translation)
26. Snail/Slug (Snai1, Snai2) -> Sox10 (transcription/translation)
27. Snail/Slug (Snai1, Snai2) -> Cdh6 (transcription/translation) (inhitory transcriptional regulation)
28. Snail/Slug (Snai1, Snai2) -> Cdh1 (transcription/translation) (inhitory transcriptional regulation)
29. Sox10 -> Foxd3 (transcription/translation)
30. Sox10 -> Snail/Slug (Snai1, Snai2) (transcription/translation)
31. Sox10 -> Sox9 (transcription/translation)
32. Sox10 -> Cdh2 (transcription/translation) (inhitory transcriptional regulation)
33. Sox10 -> Itgb1 (transcription/translation)
34. Sox9 -> Snail/Slug (Snai1, Snai2) (transcription/translation)
35. Sox9 -> Sox10 (transcription/translation)
36. Msx3 -> Zic1 (transcription/translation)
37. Msx3 -> Tcfap2a (Tfap2a) (transcription/translation)
38. Msx3 -> Foxd3 (transcription/translation)
39. Msx3 -> Snail/Slug (Snai1, Snai2) (transcription/translation)
40. Zic1 -> (Pax3, Pax7) (transcription/translation)
41. Zic1 -> Foxd3 (transcription/translation)
42. Zic1 -> Id1 (transcription/translation)
43. Zic1 -> Bmyc (transcription/translation)
44. Bmyc -> (Pax3, Pax7) (transcription/translation)
45. Bmyc -> Msx3 (transcription/translation)
46. Bmyc -> Id1 (transcription/translation)
47. Tcfap2a (Tfap2a) -> (Pax3, Pax7) (transcription/translation)
48. Tcfap2a (Tfap2a) -> Msx3 (transcription/translation)
49. Tcfap2a (Tfap2a) -> Snail/Slug (Snai1, Snai2) (transcription/translation)
50. Tcfap2a (Tfap2a) -> Id1 (transcription/translation)
51. Tcfap2a (Tfap2a) -> Bmyc (transcription/translation)
52. Sox10 -> Sox10 (transcription/translation)
53. (Bmp7, Bmp4) -- Bmp4
54. Bmp4 leads to Smad1
55. Smad1 -> Zic1 (transcription/translation)
56. Smad1 -> Dlx5 (transcription/translation)
57. Smad1 -> (Pax3, Pax7) (transcription/translation)
58. Smad1 -> Msx3 (transcription/translation)
59. Smad1 -> Msx2 (transcription/translation)
60. Smad1 -> Snail/Slug (Snai1, Snai2) (transcription/translation)
61. Smad1 -> Id1 (transcription/translation)
62. Dlx5 -> Msx3 (transcription/translation)
63. (Dll3, Dll4, Dll1) binds (Notch1, Notch4, Notch2, Notch3)
64. (Notch1, Notch4, Notch2, Notch3) -> Msx3 (transcription/translation)
65. (Notch1, Notch4, Notch2, Notch3) -> Hey2 (transcription/translation)
66. (Notch1, Notch4, Notch2, Notch3) -> Twist1 (transcription/translation)
67. (Notch1, Notch4, Notch2, Notch3) -> Sox10 (transcription/translation)
68. (Notch1, Notch4, Notch2, Notch3) -> (Hes5, Hes1) (transcription/translation) (this step inhibits Sensory Neurons)
69. (Notch1, Notch4, Notch2, Notch3) -> Rbpj (transcription/translation)
70. Hey2 -> Foxd3 (transcription/translation)
71. Hey2 -> Snail/Slug (Snai1, Snai2) (transcription/translation)
72. (Hes5, Hes1) -> Gfap (transcription/translation)
73. Gfap -> Glia (transcription/translation)
74. Rbpj leads to (Hes5, Hes1) (dashed line)
75. (Hes5, Hes1) -> Col2a1 (transcription/translation)
76. Hoxa1 -> Zic1 (transcription/translation)
77. Hoxa1 -> Lhx5 (transcription/translation)
78. Hoxa1 -> Foxd3 (transcription/translation)
79. Sox5 -> Snail/Slug (Snai1, Snai2) (transcription/translation)
80. Sox5 -> Rhob (transcription/translation)
81. Sox5 -> Foxd3 (transcription/translation) (inhitory transcriptional regulation)
82. Sox5 -> Sox10 (transcription/translation) (inhitory transcriptional regulation)
83. Foxd3 -> Foxd3 (transcription/translation) (inhitory transcriptional regulation)
84. Foxd3 -> Snail/Slug (Snai1, Snai2) (transcription/translation) (inhitory transcriptional regulation)
85. Myb -> Sox10 (transcription/translation)
86. Myb -> Ets1 (transcription/translation)
87. Ets1 -> Sox10 (transcription/translation)
88. (Fgf2, Fgf8, Fgf15) binds (Fgfr1, Fgfr2, Fgfr3)
89. (Fgfr1, Fgfr2, Fgfr3) leads to Nuclear TFs
90. Nuclear TFs -> Zic1 (transcription/translation)
91. Nuclear TFs -> (Pax3, Pax7) (transcription/translation)
92. Nuclear TFs -> Msx3 (transcription/translation)
93. Nuclear TFs -> Zic5 (transcription/translation)
94. Nuclear TFs -> Snail/Slug (Snai1, Snai2) (transcription/translation)
95. (Nfkb1, Nfkb2) -> Sox10 (transcription/translation)
96. (Pax3, Pax7) -> Sox10 (transcription/translation)
97. Tcfap2a (Tfap2a) -> Sox10 (transcription/translation)
98. Id1 inhibits [Differentiation]
99. [Differentiation] -> Sox10 (transcription/translation)
100. [Differentiation] -> Sox9 (transcription/translation)
101. Sox10 -> Mitf (transcription/translation)
102. Sox10 -> Dct (transcription/translation)
103. Mitf -> Dct (transcription/translation)
104. Sox9 -> Col11a2 (transcription/translation)
105. Sox9 -> Col2a1 (transcription/translation)
106. Sox9 -> Mia1 (transcription/translation)
107. Isl1 -> Neurog1 (transcription/translation) (inhitory transcriptional regulation)
108. Isl1 -> (Lhx1, Lhx2) (transcription/translation) (inhitory transcriptional regulation)
109. Isl1 -> (Olig1, Olig2) (transcription/translation) (inhitory transcriptional regulation)
110. (Lhx1, Lhx2) -> Sensory Neurons (transcription/translation)
111. (Olig1, Olig2) -> Sensory Neurons (transcription/translation)
112. Foxd3 -> Pax3 (transcription/translation) (inhitory transcriptional regulation)
113. Pax3 -> Mitf (transcription/translation)
114. Mitf -> Glia (transcription/translation)
115. (Pax3, Pax7) -> Mitf (transcription/translation)
116. Sox10 -> Neurog1 (transcription/translation)
117. Sox10 -> Gjb1 (transcription/translation)
118. Sox10 -> Ascl1 (transcription/translation)
119. Sox10 -> Mpz (transcription/translation)
120. Sox10 -> Phox2b (transcription/translation)
121. Sox10 -> Pmp22 (transcription/translation)
122. Sox10 -> Mbp (transcription/translation)
123. Gjb1 -> Glia (transcription/translation)
124. Ascl1 -> Autonomic Nervous System (transcription/translation)
125. Mpz -> Glia (transcription/translation)
126. Pmp22 -> Glia (transcription/translation)
127. Mbp -> Glia (transcription/translation)
128. Sox5 -> Col2a1 (transcription/translation)
129. Sox5 binds Ctbp2
130. Sox5 binds (Hdac1, Hdac2, Hdac3, Hdac4, Hdac5, Hdac6, Hdac7, Hdac8, Hdac9, Hdac10, Hdac11)
131. Ctbp2 -> Mitf (transcription/translation) (inhitory transcriptional regulation)
132. Ctbp2 inhibits Mitf
133. Ctbp2 -> Dct (transcription/translation) (inhitory transcriptional regulation)
134. (Hdac1, Hdac2, Hdac3, Hdac4, Hdac5, Hdac6, Hdac7, Hdac8, Hdac9, Hdac10, Hdac11) -> Mitf (transcription/translation) (inhitory transcriptional regulation)
135. (Hdac1, Hdac2, Hdac3, Hdac4, Hdac5, Hdac6, Hdac7, Hdac8, Hdac9, Hdac10, Hdac11) -> Dct (transcription/translation) (inhitory transcriptional regulation)
136. Hoxb1 -> Glia (transcription/translation)

Also drawn, without a connecting line: Prtg; Tbx6; Tlx2; Tcfap2b (Tfap2b); Dmbx1; Hand1; Olig3

Gene products (101): Bmp7, Rhob, Myb, Itgb1, Wnt1, Tfap2a, Zic1, Pax3, Pax7, Dlx5, Msx3, Msx2, Foxd3, Snai1, Snai2, Wnt3a, Fzd3, Gsk3b, Ctnnb1, Tcf7l1, Tcf4, Gbx2, Axin2, Axin1, Dvl3, Dvl2, Dvl1, Bmp4, Smad1, Id1, Notch1, Dll3, Notch4, Notch2, Dll4, Notch3, Dll1, Hey2, Twist1, Sox10, Fgf2, Hes5, Hes1, Rbpj, Fgfr1, Fgfr2, Fgfr3, Zic5, Bmyc, Sox9, Isl1, Cdh6, Cdh2, Cdh1, Sox5, Ets1, Nfkb1, Cdh7, Nfkb2, Neurog1, Phox2b, Gfap, Olig1, Olig2, Gjb1, Ascl1, Mitf, Pmp22, Mpz, Mbp, Lhx1, Lhx2, Fgf8, Fgf15, Hdac1, Hdac2, Hdac3, Hdac4, Hdac5, Hdac6, Hdac7, Hdac8, Hdac9, Hdac10, Hdac11, Ctbp2, Dct, Col2a1, Col11a2, Mia, Wnt8a, Hoxb1, Prtg, Olig3, Tbx6, Hoxa1, Lhx5, Tlx2, Tfap2b, Dmbx1, Hand1

Linked pathways: Differentiation
Diagram labels: Neural plate border; Other Implicated; (intermed); (high); Delta; Premigratory CNCC; Epidermis; Neural plate; Mesoderm; Migratory CNCC; Neurons/glia; Melanocytes; Chondrocytes
Literature for components:
- Wnt8a: PMID 14973296
- Hoxb1: PMID 12815623
- Prtg: PMID 21108791
- Olig3: PMID 15731351
- Tbx6: PMID 20083100
- Hoxa1: PMID 21784065
- Tlx2: PMID 16402914
- Tcfap2b (Tfap2b): PMID 15944192
- Dmbx1: PMID 16845469
- Hand1: PMID 16845469
References:
- Betancur P et al. (2010) Assembling neural crest regulatory circuits into a gene regulatory network. Annu Rev Cell Dev Biol. PMID 19575671
- Lewis JL et al. (2004) Reiterated Wnt signaling during zebrafish neural crest development. Development. PMID 14973296
- Arenkiel BR et al. (2003) Hoxb1 neural crest preferentially form glia of the PNS. Dev Dyn. PMID 12815623
- Takahashi KF et al. (2010) Protogenin, a new member of the immunoglobulin superfamily, is implicated in the development of the mouse lower first molar. BMC Dev Biol. PMID 21108791
- Filippi A et al. (2005) The basic helix-loop-helix olig3 establishes the neural plate boundary of the trunk and is necessary for development of the dorsal spinal cord. Proc Natl Acad Sci U S A. PMID 15731351
- Callery EM et al. (2010) A divergent Tbx6-related gene and Tbx6 are both required for neural crest and intermediate mesoderm development in Xenopus. Dev Biol. PMID 20083100
- Makki N et al. (2011) Identification of novel Hoxa1 downstream targets regulating hindbrain, neural crest and inner ear development. Dev Biol. PMID 21784065
- Borghini S et al. (2006) The TLX2 homeobox gene is a transcriptional target of PHOX2B in neural-crest-derived cells. Biochem J. PMID 16402914
- Knight RD et al. (2005) AP2-dependent signals from the ectoderm regulate craniofacial development in the zebrafish embryo. Development. PMID 15944192
- Ohtoshi A et al. (2006) Generation and maintenance of Dmbx1 gene-targeted mutant alleles. Mamm Genome. PMID 16845469